Complex: Drosha complex
Species: Mus musculus
Database: CORUM
Description: The authors purified the large complex of mouse Drosha and showed its function in pre-miRNA and 5.8S rRNA generation in vitro. They speculate that p68 and p72 DEAD-box RNA helicase subunits may function to specifically recognize and stably bind to certain structures of pri-miRNAs and 12S pre-rRNA, and to initiate cleavage at precise RNA sites by Drosha.
Functions: RNA processing; RNA binding; nucleus
Purification: affinity chromatography technologies;  cosedimentation through density gradients;  anti tag coimmunoprecipitation
Reference: PMID 17435748

Subunits (8):
- Drosha (drosha, ribonuclease type III): Ribonuclease 3 
- Hnrnph1 (heterogeneous nuclear ribonucleoprotein H1): Heterogeneous nuclear ribonucleoprotein H 
- Hnrnpm (heterogeneous nuclear ribonucleoprotein M): Heterogeneous nuclear ribonucleoprotein M 
- Dgcr8 (DGCR8, microprocessor complex subunit): Microprocessor complex subunit DGCR8
- Tardbp (TAR DNA binding protein): TAR DNA-binding protein 43 
- Ddx5 (DEAD box helicase 5): Probable ATP-dependent RNA helicase DDX5 
- Dhx15 (DEAH-box helicase 15): Pre-mRNA-splicing factor ATP-dependent RNA helicase DHX15 
- Ddx17 (DEAD box helicase 17): Probable ATP-dependent RNA helicase DDX17
